Phosphoribosylformylglycinamidine synthase subunit PurL (gene PURL, UniProt Q6G335, HMDBP13451); also called FGAM synthase, Formylglycinamide ribonucleotide amidotransferase subunit II, Glutamine amidotransferase PurL, Phosphoribosylformylglycinamidine synthase subunit II, FGAR amidotransferase II, FGAR-AT II

Organism: Bartonella henselae str. Houston-1
EC: 6.3.5.3
Specific function: Part of the phosphoribosylformylglycinamidine synthase complex involved in the purines biosynthetic pathway. Catalyzes the ATP-dependent conversion of formylglycinamide ribonucleotide (FGAR) and glutamine to yield formylglycinamidine ribonucleotide (FGAM) and glutamate. The FGAM synthase complex is composed of three subunits. PurQ produces an ammonia molecule by converting glutamine to glutamate. PurL transfers the ammonia molecule to FGAR to form FGAM in an ATP-dependent manner. PurS interacts with PurQ and PurL and is thought to assist in the transfer of the ammonia molecule from PurQ to PurL.
Domains: AIRS (PF00586), AIRS_C (PF02769), FGAR-AT_linker (PF18072)

Associated metabolites:
Acetamidine

Pathways:
Biosynthesis of secondary metabolites (map01110); IMP biosynthesis via de novo pathway; Purine metabolism (map00230)

Gene Ontology:
Biological process: 'de novo' IMP biosynthetic process
Cellular component: cytoplasm
Molecular function: magnesium ion binding; ATP binding; phosphoribosylformylglycinamidine synthase activity

References:
PMID 15210978